TAF12 (TAF12 RNA polymerase II, TATA box binding protein (TBP)-associated factor, 20kDa)
Signalling relations curated in SPIKE. Organism: Homo sapiens.

- Member of: PCAF (complex); TFTC (complex); STAGA (complex)
- Interacts with: TBP [PMID 17268553]; TAF4 (Y2H) [PMID 17145710]; TAF1C (IP) [PMID 17268553]